Regulon: PuuR regulon
Species: Fervidobacterium nodosum Rt17-B1
Database: RegPrecise 3
Biological process: Spermidine biosynthesis
Effector: Putrescine
Regulator family: XRE
Regulator locus tag: Fnod_1325
Regulog: PuuR - Thermotogales
Regulator type: Transcription factor
Size: 3 genes in 1 operons
Method: comparative genomics reconstruction; positions are relative to the first gene's start codon

Regulated operons:
Operon speD-speE-puuR
  Site: TTGTTCACTTAAGTAAACAT at -134 (score 4.9)
  speD (Fnod_1327): S-adenosylmethionine decarboxylase proenzyme (EC 4.1.1.50), prokaryotic class 1B
  speE (Fnod_1326): Spermidine synthase (EC 2.5.1.16)
  puuR (Fnod_1325): Predicted transcriptional regulator of spermidine biosynthesis, Xre family
